alpha-Cedrene (cpd06524) in ModelSEED biochemistry

formula C15H24, charge 0, mass 204.0; SMILES CC1=CC[C@@]23C[C@@H]1C(C)(C)[C@@H]2CC[C@H]3C; InChIKey IRAQOCYXUMOFCW-OSFYFWSMSA-N

Synonyms: (-)-alpha-cedrene; (1S,2R,5S,7S)-2,6,6,8-tetramethyltricyclo[5.3.1.0(1,5)]undec-8-ene; (3R,3aS,7S,8aS)-3,6,8,8-tetramethyl-2,3,4,7,8,8a-hexahydro-1H-3a,7-methanoazulene; [3R-(3alpha,3abeta,7beta,8aalpha)]-2,3,4,7,8,8a-hexahydro-3,6,8,8-tetramethyl-1H-3a,7-methanoazulene; alpha-cederene; cedr-8-ene; levo-alpha-cedrene

KEGG C09630; MetaCyc CPD-8776; ChEBI 10216

Formed in:
- Farnesyldiphosphate <=> PPi + alpha-Cedrene (rxn25013, EC 4.2.3.-)
- (2Z,6E)-Farnesyl diphosphate => PPi + alpha-Cedrene (rxn50003)
- (2Z,6Z)-Farnesyl diphosphate => PPi + alpha-Cedrene (rxn56546)